MNXR112892: reaction in the MetaNetX namespace

Reaction: diketone (MNXM17299) = Ketone (MNXM736418)
Not balanced or not checked.
Compounds:
- diketone (MNXM17299; chebi:46640)
- Ketone (MNXM736418; keggC:C01450), CO*2, charge 0, SMILES [*]C([*])=O

The same reaction in each source database:
- KEGG R09469: Ketone <=> Diketone
